Organism: Buchnera aphidicola subsp. Acyrthosiphon pisum (strain APS) (Acyrthosiphon pisum symbiotic bacterium)

Sub-pathway: L-serine from 3-phospho-D-glycerate
Step 2 of 3: Phosphoserine aminotransferase, gene serC (BU312), UniProt P57397, EC 2.6.1.52
  O-phospho-L-serine + 2-oxoglutarate = 3-phosphooxypyruvate + L-glutamate [RHEA:14329]
  4-(phosphooxy)-L-threonine + 2-oxoglutarate = (R)-3-hydroxy-2-oxo-4-phosphooxybutanoate + L-glutamate [RHEA:16573]
  Cofactors: pyridoxal 5'-phosphate
  Location: Cytoplasm
  Evidence for the pathway: by sequence model

Pathway: L-serine biosynthesis (amino-acid biosynthesis) in Buchnera aphidicola subsp. Acyrthosiphon pisum (strain APS) (Acyrthosiphon pisum symbiotic bacterium).
